Curated chemical-gene interactions, Comparative Toxicogenomics Database
Organism: Didelphis virginiana

Interactions in context:
- 3-(2-ethylphenoxy)-1-(1,2,3,4-tetrahydronaphth-1-ylamino)-2-propanol oxalate inhibits the reaction [the compound binds to and results in increased activity of ADRB3 protein] (PMID 12606629)
- the compound binds to and results in increased activity of ADRB3 protein (PMID 12606629)

Compound: ICI D7114 (MeSH C071909)
